Compound: Difenoxuron
KEGG compound C19076

Properties:
Formula: C16H18N2O3
Exact mass: 286.1317
Mol weight: 286.3257

Classification:
Pesticides > Obsolete pesticides > Herbicides > Phenylurea herbicides

Cross-references:
CAS: 14214-32-5
PubChem: 124489748
ChEBI: 82201
